Pathway figure: Schematics of alcohol production via the iterative ketoacid elongation
Paper: Saturated mutagenesis of ketoisovalerate decarboxylase V461 enabled specific synthesis of 1-pentanol via the ketoacid elongation cycle. Grey S. Chen, et al. Sci Rep. 2017;7:11284. PMC5595793, F1
Possible Homo sapiens genes, matched automatically to the figure's text: C3, C5, C6, C7

Caption: Schematics of alcohol production via the iterative ketoacid elongation. (A) Synthesis of straight chain alcohols from the different 2-ketoacids with various chain length. Number of carbons in each 2-ketoacid is highlighted by the blue circle. Formation of 2-ketobutyrate via the citramalate pathway (highlighted by blue block arrow) follows the identical reaction chemistry as the iterative ketoacid elongation except homologous enzyme CimA is used here instead of LeuA due to the limited substrate range of LeuA. Inefficiency of wild type LeuA to extend 2-ketocaproate further is illustrated by the hollow block arrows. Native activity of the threonine pathway for 2-ketobutyrate synthesis is shown by the gray dashed arrows. Enzymes Kivd and YqhD were overexpressed to decarboxylate and reduce the 2-ketoacid into corresponding alcohol. Feeding of acetate was performed to increase supply of the iterative addition unit acetyl-CoA. (B) Iterative elongation cycle catalyzed by enzymes LeuABCD. The competition between enzymes Kivd and LeuA decides the fate of 2-ketoacid intermediates: the 2-ketoacids can either escape the elongation cycle by decarboxylating into aldehyde (green block arrow) or re-enter the cycle (black block arrow). Acetyl-CoA serves as the repetitive addition unit where the 2-ketoacid is extended by one carbon at the β position (neon blue circle) after each cycle. PEP, phosphoenolpyruvate.
